EC 4.2.3.192: labda-7,13(16),14-triene synthase (BRENDA)

Protein in Streptomyces clavuligerus: SCLAV_p0491 (B5GRC8) [Yamada 2016]
Natural substrates and products in Streptomyces clavuligerus: (+)-copalyl diphosphate -> labda-8(17),13(16),14-triene + diphosphate [Yamada 2016]; labda-7,13-dienyl diphosphate -> labda-7,13(16),14-triene + diphosphate [Yamada 2016]
Substrates and products in Streptomyces clavuligerus: the ionization of (+)-copalyl diphosphate or labda-7,13-dienyl diphosphate is initiated by the removal of diphosphate, and the resultant cation is then quenched by the deprotonation at H-16 [Yamada 2016]
Function in Streptomyces clavuligerus: physiological function (in an engineered Streptomyces host, labda-8(17),13(16),14-triene is generated by coexpression of SCLAV_p0491 and diterpene synthase CldB) [Yamada 2016]
Cloning in Streptomyces clavuligerus: expression in Escherichia coli and in an engineered Streptomyces host.Recombinant SCLAV_p0490 forms insoluble proteins [Yamada 2016]
Names used in Streptomyces clavuligerus: SCLAV_p0491 [Yamada 2016]

Protein in Streptomyces clavuligerus DSM 738: SCLAV_p0491 (B5GRC8) [Yamada 2016]
Natural substrates and products in Streptomyces clavuligerus DSM 738: (+)-copalyl diphosphate -> labda-8(17),13(16),14-triene + diphosphate [Yamada 2016]; labda-7,13-dienyl diphosphate -> labda-7,13(16),14-triene + diphosphate [Yamada 2016]
Substrates and products in Streptomyces clavuligerus DSM 738: the ionization of (+)-copalyl diphosphate or labda-7,13-dienyl diphosphate is initiated by the removal of diphosphate, and the resultant cation is then quenched by the deprotonation at H-16 [Yamada 2016]

References:
[Yamada 2016] Yamada, Y.; Komatsu, M.; Ikeda, H. Chemical diversity of labdane-type bicyclic diterpene biosynthesis in Actinomycetales microorganisms (2016), J. Antibiot., 69, 515-523 .